Reaction: Fe(3+) + enterobactin = 5 H(+) + Fe(III)-enterobactin
Mass and charge balanced.
Compounds:
- Fe(3+) (MNXM1370984; chebi:29034), Fe, charge 3, SMILES [Fe+3]
- enterobactin (MNXM883; chebi:77805), C30H26N3O15, charge -1, SMILES O=C(N[C@H]1COC(=O)[C@@H](NC(=O)C2=CC=CC(O)=C2O)COC(=O)[C@@H](NC(=O)C2=C(O)C(O)=CC=C2)COC1=O)C1=CC=CC(O)=C1[O-]
- H(+) (MNXM1; mnx:PROTON), H, charge 1, SMILES [H+]
- Fe(III)-enterobactin (MNXM730708; chebi:28199), C30H21FeN3O15, charge -3, SMILES O=C1N[C@H]2COC(=O)[C@@H]3COC(=O)[C@H](COC2=O)NC(=O)C2=C4O[Fe-3]56(OC7=CC=CC1=C7O5)(OC1=CC=CC(=C1O6)C(=O)N3)OC4=CC=C2

The same reaction in each source database:
- MetaCyc: enterobactin + Fe3+ => iron(III)-enterobactin complex + 6 H+
- ModelSEED: Enterobactin + Fe+3 = Fe-enterochlin

Names: enterobactin Fe(III) binding (spontaneous); FEENTERexs

Source identifiers: MetaCyc RXN-20002, ModelSEED rxn08502
MetaNetX MNXR135812
